A drug

Properties
* Formula: C17H20N2O2. HCl
* Exact mass: 320.1292
* Mol weight: 320.81

Efficacy
* Anti-emetic, Serotonin 5-HT3 receptor antagonist

Pathways of the targets
* Serotonergic synapse (hsa04726)

Class
* Gastrointestinal agent
* DG01489  5-HT3-receptor antagonist
* DG01762  Antiemetic

Name of this drug: Tropisetron hydrochloride (JAN)
KEGG drug D02041
Also called: Navoban (TN)

Classification
* Anatomical Therapeutic Chemical (ATC) classification > A ALIMENTARY TRACT AND METABOLISM > A04 ANTIEMETICS AND ANTINAUSEANTS > A04A ANTIEMETICS AND ANTINAUSEANTS > A04AA Serotonin (5HT3) antagonists > A04AA03 Tropisetron
* Drug groups > Gastrointestinal agent > DG01489  5-HT3-receptor antagonist > DG00062  Tropisetron
* Drug groups > Gastrointestinal agent > DG01762  Antiemetic > DG00062  Tropisetron
* Target-based classification of drugs > Ion channels > Ligand-gated ion channels > Serotonin > HTR3

Comment
* ATC code: A04AA03
* Chemical structure group: DG00062

Cross-references
* CAS: 105826-92-4
* PubChem: 7849103
* ChEBI: 77570
* LigandBox: D02041
* J-GLOBAL: J2.209.017H
